5-hydroxytryptamine transporter inhibition leading to decreased reproductive success and population decline
Adverse outcome pathway 203, AOP-Wiki. Short name: 5-HTT leading to population decline

Abstract:
Anti-depressants such as fluoxetine inhibit the reuptake of 5-HT by blocking the 5-HTT, causing an increase in serotonin levels at neural junctions. While movement-related endpoints in molluscs may be highly sensitive to 5-HTT inhibition (see AOP: 197), empirical evidence also supports a putative AO for reproductive health because serotonin is reported to control oocyte maturation, spawning and glochidia release (Ram 1993, Bringolf 2010, Meechonkit 2010,Lazarra 2012). Exposure of native freshwater mussels to fluoxetine induced premature release of glochidia resulting in non-viable larvae (Bringolf 2010). One review of fluoxetine effects in aquatic species noted that concentrations observed to impact the reproductive endpoints of mussels can far exceed environmental exposure levels (Sumpter 2014), and this may be a limitation of several key events depicted in this AOP network. However, recent work to address this concern supports several relevant effects at ng/L concentrations (Peters 2016, Ford 2016).

Events in order:
1. Molecular initiating event: Inhibition, 5-hydroxytryptamine transporter (5-HTT; SERT) [molecular level]
2. Key event: Increased, serotonin (5-HT) [cellular level]
3. Key event: Increased, valve movement [tissue level]
4. Key event: Increase, cilia movement [tissue level]
5. Key event: increased mantel display [organ level]
6. Key event: Induced parturition [individual level]
7. Adverse outcome: Decreased, Reproductive Success [individual level]
8. Adverse outcome: Decrease, Population growth rate [population level]

Causal links:
- Inhibition, 5-hydroxytryptamine transporter (5-HTT; SERT) -> Increased, serotonin (5-HT) (adjacent)
- Increased, serotonin (5-HT) -> Increased, valve movement (adjacent)
- Increased, serotonin (5-HT) -> Increase, cilia movement (adjacent)
- Increased, serotonin (5-HT) -> increased mantel display (adjacent)
- increased mantel display -> Induced parturition (adjacent)
- Increased, valve movement -> Induced parturition (adjacent)
- Increase, cilia movement -> Induced parturition (adjacent)
- Induced parturition -> Decreased, Reproductive Success (adjacent)
- Decreased, Reproductive Success -> Decrease, Population growth rate (adjacent)
- Inhibition, 5-hydroxytryptamine transporter (5-HTT; SERT) -> Increased, valve movement (non-adjacent)
- Inhibition, 5-hydroxytryptamine transporter (5-HTT; SERT) -> Increase, cilia movement (non-adjacent)
- Inhibition, 5-hydroxytryptamine transporter (5-HTT; SERT) -> increased mantel display (non-adjacent)

Prototypical stressors: Fluoxetine; sertraline (CAS 79617-96-2); Fluvoxamine (CAS 54739-18-3); norfluoxetine

Regulatory relevance (Decrease, Population growth rate):
Maintenance of sustainable fish and wildlife populations (i.e., adequate to ensure long-term delivery of valued ecosystem services) is a widely accepted regulatory goal upon which risk assessments and risk management decisions are based.

Domain of applicability:
Juvenile and adult mussels are impacted by components of this pathway. Successfull metamorphosis in wavy-rayed lamp mussel glochidia was increased with exposure to fluoxetine (Hazelton et al, 2014), but the same study observed premature release of glochidia resulting in decreased viability in adults exposed to fluoxetine. Some key events may be unique to specific bivalve taxa due to different life history strategies (e.g, not all species rely on mantel display or release glochidia in the same manner). Spawning and gametogenesis effects are sex-specific, but serotonin is reported to induce spawning in both male and female mussels.